Reaction: 4-guanidinobutanoate (MNXM1312) [side 1] = 4-guanidinobutanoate (MNXM1312) [side 2]
Mass and charge balanced. Transport between compartments.
Compounds:
- 4-guanidinobutanoate (MNXM1312; chebi:57486), C5H11N3O2, charge 0, SMILES NC(=[NH2+])NCCCC(=O)[O-]

The same reaction in each source database:
- ModelSEED: 4-Guanidinobutanoate [outside] = 4-Guanidinobutanoate [inside]

Names: transport of 4-guanidinobutanoate [extraorganism-cytosol](passive); TRANS-RXN-CPD-592; transport of 4-guanidinobutanoate (passive)

Source identifiers: ModelSEED rxn12407
MetaNetX MNXR136975
